Pathway: phosphatidylcholine biosynthesis
Organism: Paracoccidioides lutzii (strain ATCC MYA-826 / Pb01) (Paracoccidioides brasiliensis)

Class: Phospholipid metabolism

Member: Phosphatidylethanolamine N-methyltransferase, gene CHO2, UniProt C1GZK1, EC 2.1.1.17
  a 1,2-diacyl-sn-glycero-3-phosphoethanolamine + S-adenosyl-L-methionine = a 1,2-diacyl-sn-glycero-3-phospho-N-methylethanolamine + S-adenosyl-L-homocysteine + H(+) [RHEA:11164]
  Location: Endoplasmic reticulum membrane; Multi-pass membrane protein
  Evidence for the pathway: by sequence model
